# Azotomycin (USAN/INN)
KEGG drug D03042

[Properties]
- Formula: C17H23N7O8
- Exact mass: 453.1608
- Mol weight: 453.41

[Efficacy]
- Antineoplastic

[Cross-references]
- CAS: 7644-67-9
- PubChem: 17397197
- LigandBox: D03042
- NIKKAJI: J9.815I
